Relations of Homo sapiens COL4A2-AS1 in Comparative Toxicogenomics Database, through Pathway Commons
Gene-to-gene relations here were derived automatically, often by joining two papers through a shared chemical. They need not mean that one gene acts on the other.

COL4A2-AS1 controls expression of COL4A2 [PMID 33656867].
COL4A2-AS1 is affected by hydroxyl [PMID 33656867].